(E)-cinnamaldehyde + O2 + H2O = (E)-cinnamate + H2O2 + H(+)
Rhea reaction RHEA:58992

Left side:
- (E)-cinnamaldehyde: CHEBI:16731; formula C9H8O, charge 0; SMILES O=C/C=C/c1ccccc1
- O2 [dioxygen]: CHEBI:15379; formula O2, charge 0; SMILES O=O
- H2O [water]: CHEBI:15377; formula H2O, charge 0; SMILES O
Right side:
- (E)-cinnamate [trans-cinnamate]: CHEBI:15669; formula C9H7O2, charge -1; SMILES O=C([O-])/C=C/c1ccccc1
- H2O2 [hydrogen peroxide]: CHEBI:16240; formula H2O2, charge 0; SMILES OO
- H(+) [hydron]: CHEBI:15378; formula H, charge 1; SMILES [H+]
Reaction SMILES (left to right): O=C/C=C/C1=CC=CC=C1.O=O.[H]O[H]>>O=C([O-])/C=C/C1=CC=CC=C1.[H]OO[H].[H+]
Status: approved, chemically balanced.
Gene Ontology function: GO:0018488 aryl-aldehyde oxidase activity
Cross-references: MetaCyc RXN-8089
Specific form of: an aromatic aldehyde + O2 + H2O = an aromatic carboxylate + H2O2 + H(+) (RHEA:18569)

Enzymes curated in Swiss-Prot (1 proteins, 1 organisms):
- Arabidopsis thaliana (Mouse-ear cress): AAO4, Aldehyde oxidase 4 (Q7G191; experimental; PMID:28188272)

Literature: PMID:28188272
